# Non-nucleoside reverse transcriptase inhibitor (NNRTI)
KEGG drug group DG01889

Class
- Antiviral

Members
- D00435  Nevirapine (JAN/USP/INN)  <JP/US>
- Delavirdine
- D07782  Delavirdine (INN)
- D00895  Delavirdine mesylate (USAN); Delavirdine mesilate (JAN)
- D00896  Efavirenz (JAN/USP/INN)  <US>
- D04112  Etravirine (JAN/USAN/INN)  <US>
- Rilpivirine
- D09720  Rilpivirine (JAN/USAN/INN)  <JP>
- D09958  Rilpivirine hydrochloride (JAN/USAN)  <JP/US>
- D10624  Doravirine (JAN/USAN/INN)  <JP/US>
- D13018  Elsulfavirine (INN)
- D11246  Dapivirine (USAN/INN)
- D01055  Emivirine (USAN/INN)
- D03001  Atevirdine mesylate (USAN)
- D03371  Capravirine (USAN/INN)
- D04786  Loviride (USAN/INN)
- D09634  Lersivirine (USAN/INN)
- D09906  Fosdevirine (USAN/INN)

Comment
- ATC code: J05AG
